Pathway figure: A Suppressive Antagonism Evidences Progesterone and Estrogen Receptor Pathway Interaction with Concomitant Regulation of Hand2, Bmp2 and ERK during Early Decidualization
Paper: A Suppressive Antagonism Evidences Progesterone and Estrogen Receptor Pathway Interaction with Concomitant Regulation of Hand2, Bmp2 and ERK during Early Decidualization. Ana C. Mestre-Citrinovitz, et al. PLoS One. 2015;10(4):e0124756. PMC4405574, F8
Possible Homo sapiens genes, matched automatically to the figure's text: HAND2, FGF2, GJA1, ESR1, MAPK3, MAPK1, EIF2AK3, S100A6

Caption: Individual antagonist treatments evidenced PR and ER gene regulation pathways, meanwhile combined antagonist treatment highlights the existence of P and E receptors pathways interaction. ONA +ICI treatment restores ISs development by the activation of ¨compensatory pathways¨. This failsafe road could include regulation of Hand2, Bmp2 expression, ERK activation and/or unidentified signaling molecules (X). Arrows heads, positive regulation; blunt heads, negative regulation; point head; undefined regulation; black fill line, interactions evidenced in this work; red dot line, pathways proposed.
